A glycan

[Properties]
- Mass: 732.7
- Composition: (Gal)1 (GalNAc)1 (GlcNAc)1 (LFuc)1

Name of this glycan: (Gal)1 (GalNAc)1 (GlcNAc)1 (LFuc)1
KEGG glycan G07897

[Cross-references]
- CCSD
- GlyTouCan: G35910XN
- JCGGDB: JCGG-STR013554
